2'-C-methyladenosine
Homo sapiens, Comparative Toxicogenomics Database, MeSH C569537

Effects on cell and tissue processes:
- 2'-C-methyladenosine analog results in increased apoptotic process, in Blood, Cell Line, Tumor (PMID 26484416)
- 2'-C-methyladenosine analog results in decreased cell population proliferation, in K562 Cells (PMID 26484416)
- 2'-C-methyladenosine analog results in decreased cell population proliferation, in U937 Cells (PMID 26484416)
- 2'-C-methyladenosine analog results in decreased cell population proliferation, in HL-60 Cells (PMID 26484416)
- 2'-C-methyladenosine analog results in decreased cell population proliferation, in Blood, Cell Line, Tumor (PMID 26484416)
- 2'-C-methyladenosine analog affects regulation of mitochondrial membrane potential, in Blood, Cell Line, Tumor (PMID 26484416)
